RHEA:61476: sphingoid base N-stearoyltransferase

Enzyme classification: EC 2.3.1.299, sphingoid base N-stearoyltransferase
Equation: a sphingoid base + octadecanoyl-CoA = an N-octadecanoyl-sphingoid base + CoA + H(+)
Left side:
- a sphingoid base [sphingoid base(1+)]: CHEBI:84410; formula C3H9NO2R, charge 1; SMILES *[C@@H](O)[C@@H]([NH3+])CO
- octadecanoyl-CoA [stearoyl-CoA(4−)]: CHEBI:57394; formula C39H66N7O17P3S, charge -4; SMILES CCCCCCCCCCCCCCCCCC(=O)SCCNC(=O)CCNC(=O)[C@H](O)C(C)(C)COP(=O)([O-])OP(=O)([O-])OC[C@H]1O[C@@H](n2cnc3c(N)ncnc32)[C@H](O)[C@@H]1OP(=O)([O-])[O-]
Right side:
- an N-octadecanoyl-sphingoid base [N-stearoyl-sphingoid base]: CHEBI:144711; formula C21H42NO3R, charge 0; SMILES [1*][C@@H](O)[C@H](CO)NC(=O)CCCCCCCCCCCCCCCCC
- CoA [coenzyme A(4−)]: CHEBI:57287; formula C21H32N7O16P3S, charge -4; SMILES CC(C)(COP(=O)([O-])OP(=O)([O-])OC[C@H]1O[C@@H](n2cnc3c(N)ncnc32)[C@H](O)[C@@H]1OP(=O)([O-])[O-])[C@@H](O)C(=O)NCCC(=O)NCCS
- H(+) [hydron]: CHEBI:15378; formula H, charge 1; SMILES [H+]
Reaction SMILES (left to right): *[C@@H](O)[C@@H]([NH3+])CO.CCCCCCCCCCCCCCCCCC(=O)SCCNC(=O)CCNC(=O)[C@H](O)C(C)(C)COP(=O)([O-])OP(=O)([O-])OC[C@H]1O[C@@H](N2C=NC3=C2N=CN=C3N)[C@H](O)[C@@H]1OP(=O)([O-])[O-]>>[1*][C@@H](O)[C@H](CO)NC(=O)CCCCCCCCCCCCCCCCC.CC(C)(COP(=O)([O-])OP(=O)([O-])OC[C@H]1O[C@@H](N2C=NC3=C2N=CN=C3N)[C@H](O)[C@@H]1OP(=O)([O-])[O-])[C@@H](O)C(=O)NCCC(=O)NCCS.[H+]
Status: approved, chemically balanced.
Cross-references: MetaCyc RXN-20392
Specific form of: a sphingoid base + a fatty acyl-CoA = an N-acyl-sphingoid base + CoA + H(+) (RHEA:53424)
General form of 5 reaction(s):
- sphinganine + octadecanoyl-CoA = N-(octadecanoyl)-sphinganine + CoA + H(+) (RHEA:36547)
- sphing-4-enine + octadecanoyl-CoA = N-octadecanoylsphing-4-enine + CoA + H(+) (RHEA:36691)
- hexadecasphinganine + octadecanoyl-CoA = N-octadecanoylhexadecasphinganine + CoA + H(+) (RHEA:43044)
- sphinga-4E,14Z-dienine + octadecanoyl-CoA = N-octadecanoyl-sphinga-4E,14Z-dienine + CoA + H(+) (RHEA:63920)
- (4R)-hydroxysphinganine + octadecanoyl-CoA = N-octadecanoyl-(4R)-hydroxysphinganine + CoA + H(+) (RHEA:64000)

Enzymes curated in Swiss-Prot (2 proteins, 2 organisms):
- Homo sapiens (Human): CERS1, Ceramide synthase 1 (P27544; physiological direction left-to-right; experimental; PMID:17977534, PMID:23530041, PMID:26887952, PMID:31916624)
- Mus musculus (Mouse): Cers1, Ceramide synthase 1 (P27545; physiological direction left-to-right; experimental; PMID:15823095, PMID:16951403, PMID:17977534, PMID:18541923)

Literature: PMID:30605666, PMID:29262618, PMID:12105227, PMID:22661289
